EC 6.2.1.27: 4-hydroxybenzoate-CoA ligase (BRENDA)
Reaction: ATP + 4-hydroxybenzoate + CoA = AMP + diphosphate + 4-hydroxybenzoyl-CoA
Class: Ligases > Forming carbon-sulfur bonds > Acid-thiol ligases
Synonyms: 3-hydroxybenzoate-CoA/4-hydroxybenzoate-CoA ligase, 4-hydroxybenzoate-CoA ligase, 4-hydroxybenzoate-CoA synthetase, 4-hydroxybenzoate-coenzyme A ligase (AMP-forming), 4-hydroxybenzoyl coenzyme A synthetase, 4-hydroxybenzoyl-CoA ligase, p-hydroxybenzoate-CoA ligase, p-hydroxybenzoate-CoA/benzoate-CoA ligase, synthetase, 4-hydroxybenzoyl coenzyme A
BRENDA pathways: phenol degradation; phenylacetate degradation (aerobic)
KEGG pathways: Aminobenzoate degradation; Benzoate degradation; Microbial metabolism in diverse environments; Phenylalanine metabolism
MetaCyc pathways: 4-coumarate degradation (anaerobic); L-phenylalanine degradation IV (mammalian, via side chain); penicillin G and penicillin V biosynthesis; phenol degradation II (anaerobic); phenylacetate degradation I (aerobic); phenylacetate degradation II (anaerobic)

Protein:
- Centaurium erythraea, Hypericum androsaemum, Thauera aromatica, Rhodopseudomonas palustris, Pseudomonas sp., Pseudomonas sp. K172, Geobacter metallireducens [Barillas 1997, Schmidt 1997, Heider 1998, Merkel 1989, Biegert 1993, Peters 2007]
- hbcL1 (Q5P0J2); Azoarcus sp., Azoarcus sp. EbN1 [Ding 2007]
- hcl (Q9AJS8); Thauera aromatica [Laempe 2001, Ding 2007]

Reaction and mechanism:
- ATP + 4-hydroxybenzoate + CoA = AMP + diphosphate + 4-hydroxybenzoyl-CoA (pathway); Thauera aromatica [Heider 1998]

Natural substrates and products:
- ATP + 4-hydroxybenzoate + CoA -> AMP + diphosphate + 4-hydroxybenzoyl-CoA; Azoarcus sp., Azoarcus sp. EbN1 [Ding 2007]
- ATP + 4-hydroxybenzoate + CoA -> AMP + diphosphate + 4-hydroxybenzoyl-CoA (initial step of anaerobic 4-hydroxybenzoate degradation); Thauera aromatica, Rhodopseudomonas palustris, Pseudomonas sp., Pseudomonas sp. K172 [Heider 1998, Merkel 1989, Biegert 1993]
- ATP + 4-hydroxybenzoate + CoA -> AMP + diphosphate + 4-hydroxybenzoyl-CoA (the bifunctional enzyme is also active with 3-hydroxybenzoate (cf. EC 6.2.1.37)); Thauera aromatica [Ding 2007]
- ATP + 4-hydroxybenzoate + CoA -> AMP + diphosphate + 4-hydroxybenzoyl-CoA (the enzyme is involved in the anaerobic hydroxybenzoate metabolism); Thauera aromatica [Laempe 2001]
- ATP + 4-hydroxybenzoate + CoA -> AMP + diphosphate + 4-hydroxybenzoyl-CoA (the enzyme is involved in xanthone biosynthesis); Hypericum androsaemum [Schmidt 1997]

Substrates and products:
- no activity with 2-hydroxybenzoate, 2,3-dihydroxybenzoate, 3,4-dihydroxybenzoate, 3,5-dihydroxybenzoate and cinnamic acid; Centaurium erythraea [Barillas 1997]
- not: benzoate, 3- or 2-hydroxybenzoate; Pseudomonas sp., Pseudomonas sp. K172 [Biegert 1993]
- the enzyme shows low activity towards benzoate, 4-aminobenzoate, 3-aminobenzoate, 3-fluorobenzoate, 4-fluorobenzoate, 3-chlorobenzoate, and 4-chlorobenzoate. There is no activity with 3,4-dihydroxybenzoate, 2,3-dihydroxybenzoate, and 2-hydroxybenzoate as substrates; Thauera aromatica [Laempe 2001]
- ATP + 4-aminobenzoate + CoA -> AMP + 4-aminobenzoyl-CoA + diphosphate (30% of the activity with 4-hydroxybenzoate); Pseudomonas sp. [Biegert 1993]
- ATP + 4-fluorobenzoate + CoA -> AMP + 4-fluorobenzoyl-CoA + diphosphate (3.8% of the activity with 4-hydroxybenzoate); Pseudomonas sp. [Biegert 1993]
- ATP + 4-hydroxybenzoate + CoA -> AMP + diphosphate + 4-hydroxybenzoyl-CoA; Geobacter metallireducens [Peters 2007]
- ATP + 4-hydroxybenzoate + CoA -> AMP + diphosphate + 4-hydroxybenzoyl-CoA (anaerob); Thauera aromatica, Rhodopseudomonas palustris, Pseudomonas sp., Pseudomonas sp. K172 [Heider 1998, Merkel 1989, Biegert 1993]
- ATP + 4-hydroxybenzoate + CoA -> AMP + diphosphate + 4-hydroxybenzoyl-CoA (highly specific); Pseudomonas sp., Pseudomonas sp. K172 [Biegert 1993]
- ATP + 4-hydroxybenzoate + CoA -> AMP + diphosphate + 4-hydroxybenzoyl-CoA (the bifunctional enzyme is also active with 3-hydroxybenzoate (at 44% of the activity with 4-hydroxybenzoate) (cf. EC 6.2.1.37)); Azoarcus sp., Azoarcus sp. EbN1 [Ding 2007]
- ATP + 4-hydroxybenzoate + CoA -> AMP + diphosphate + 4-hydroxybenzoyl-CoA (the bifunctional enzyme is also active with 3-hydroxybenzoate (cf. EC 6.2.1.37). Activity with 4-hydroxybenzoate is 17% of the activity with 3-hydroxybenzoate); Centaurium erythraea [Barillas 1997]
- ATP + 4-hydroxybenzoate + CoA -> AMP + diphosphate + 4-hydroxybenzoyl-CoA (the bifunctional enzyme is also active with 3-hydroxybenzoate (cf. EC 6.2.1.37). Activity with 4-hydroxybenzoate is 69% compared to 3-hydroxybenzoate); Hypericum androsaemum [Schmidt 1997]
- ATP + 4-hydroxybenzoate + CoA -> AMP + diphosphate + 4-hydroxybenzoyl-CoA (the bifunctional enzyme is also active with 3-hydroxybenzoate (cf. EC 6.2.1.37). Activity with 4-hydroxybenzoate is 83% of the activity with 3-hydroxybenzoate); Thauera aromatica [Laempe 2001]
- ATP + 4-hydroxybenzoate + CoA -> AMP + diphosphate + 4-hydroxybenzoyl-CoA (the bifunctional enzyme is also active with 3-hydroxybenzoate (cf. EC 6.2.1.37). kcat/Km for 4-hydroxybenzoate is 75% compared to the value for 3-hydroxybenzoate); Thauera aromatica [Ding 2007]
- ATP + phenylacetate + CoA -> AMP + phenylacetyl-CoA + diphosphate (4.5% of the activity with 4-hydroxybenzoate); Pseudomonas sp. [Biegert 1993]
- CTP + 4-hydroxybenzoate + CoA -> CMP + 4-hydroxybenzoyl-CoA + diphosphate (60% of the activity with ATP); Pseudomonas sp., Pseudomonas sp. K172 [Biegert 1993]

Inhibitors (-):
- 2,4-Dihydroxybenzoate (strong); Pseudomonas sp. [Biegert 1993]
- 2-hydroxy-4-methylbenzoate (strong); Pseudomonas sp. [Biegert 1993]
- 5,5'-dithiobis(2-nitrobenzoate); Pseudomonas sp. [Biegert 1993]
- PCMB; Pseudomonas sp. [Biegert 1993]

Ki:
- 0.0012 mM for 2,4-Dihydroxybenzoate (pH 7.8, 37°C); Pseudomonas sp. [Biegert 1993]
- 0.0014 mM for 2-hydroxy-4-methylbenzoate (pH 7.8, 37°C); Pseudomonas sp. [Biegert 1993]

KM:
- 0.037 mM for 4-hydroxybenzoate (pH 7.8, 37°C); Pseudomonas sp. [Biegert 1993]
- 0.065 mM for 4-hydroxybenzoate (pH 7.8, 30°C); Thauera aromatica [Laempe 2001]
- 0.077 mM for ATP (pH 7.8, 37°C); Pseudomonas sp. [Biegert 1993]
- 0.125 mM for coenzyme A (pH 7.8, 37°C); Pseudomonas sp. [Biegert 1993]
- 0.34 mM for 4-hydroxybenzoate (pH and temperature not specified in the publication); Thauera aromatica [Ding 2007]

kcat:
- 24 s-1 for 4-hydroxybenzoate (pH and temperature not specified in the publication); Thauera aromatica [Ding 2007]
- 30 s-1 for 4-hydroxybenzoate (pH 7.8, 37°C); Pseudomonas sp. [Biegert 1993]

kcat/KM:
- 70 mM-1 s-1 for 4-hydroxybenzoate (pH and temperature not specified in the publication); Thauera aromatica [Ding 2007]

Specific activity:
- no specific activity using acetate as a substrate; Geobacter metallireducens [Peters 2007]
- 0.0002 µmol/min/mg (using benzoate as a substrate); Geobacter metallireducens [Peters 2007]
- 0.0007 µmol/min/mg; Rhodopseudomonas palustris [Merkel 1989]
- 0.0014 µmol/min/mg (using p-hydroxybenzoate as a substrate); Geobacter metallireducens [Peters 2007]
- 0.012 µmol/min/mg (using p-cresol as a substrate); Geobacter metallireducens [Peters 2007]
- 37.3 µmol/min/mg; Pseudomonas sp. [Biegert 1993]
- 4.12 µmol/min/mg (pH 7.8, 30°C); Thauera aromatica [Laempe 2001]
- 4.8 µmol/min/mg (pH and temperature not specified in the publication); Azoarcus sp. [Ding 2007]

Expression:
- up-regulated (induction during anaerobic growth with by 3-hydroxybenzoate); Thauera aromatica [Laempe 2001]

Source tissue:
- cell suspension culture; Hypericum androsaemum, Thauera aromatica [Schmidt 1997, Ding 2007]
- cell suspension culture (in the course of culture growth, the activity increases from day 6 and reaches maximum at day 10. This correlates well with the increases in the cell fresh weight and the xanthone content that starts also at day 6); Centaurium erythraea [Barillas 1997]
- culture condition:4-hydroxybenzoate-grown cell (comparison of enzyme activities grown anaerobically on various substrates); Thauera aromatica, Rhodopseudomonas palustris [Heider 1998, Merkel 1989]
- culture condition:4-hydroxybenzoate-grown cell (in the mid-exponential growth phase); Pseudomonas sp. [Biegert 1993]

Subunits:
- x * 54000, SDS-PAGE; Azoarcus sp. [Ding 2007]
- x * 57500, SDS-PAGE; Thauera aromatica [Ding 2007]
- monomer (1 * 48000, SDS-PAGE); Pseudomonas sp. [Biegert 1993]
- monomer (1 * 60000, SDS-PAGE); Thauera aromatica [Laempe 2001]

Molecular weight:
- 48000 Da (gel filtration); Pseudomonas sp. [Biegert 1993]
- 50000 Da (gel filtration); Centaurium erythraea [Barillas 1997]
- 54000 Da (x * 54000, SDS-PAGE); Azoarcus sp. [Ding 2007]
- 57500 Da (x * 57500, SDS-PAGE); Thauera aromatica [Ding 2007]
- 60000 Da (gel filtration); Thauera aromatica [Laempe 2001]

pH optimum:
- 7; Centaurium erythraea [Barillas 1997]
- 8.2-8.5; Pseudomonas sp. [Biegert 1993]
- 8.5; Hypericum androsaemum [Schmidt 1997]
- 9 (or above. At a pH of above 9 the coupled spectrophotometric assay becomes limited due to instability of the substrates); Thauera aromatica [Laempe 2001]

pH range:
- 7-9 (pH 7.0: 20% of the activity at pH 9, pH 8.0: 65% of the activity at pH 9); Thauera aromatica [Laempe 2001]
- 7-9.5 (50% of activity maximum at pH 7.0 and 9.5, almost no activity at pH 6.0 and 10.0); Pseudomonas sp. [Biegert 1993]

Temperature optimum:
- 20-30 °C; Centaurium erythraea [Barillas 1997]
- 25 °C; Hypericum androsaemum [Schmidt 1997]

Oxidation stability:
- oxygen-sensitive during initial stages of purification, can be stabilized by adding DTT and 10% glycerol; Pseudomonas sp. [Biegert 1993]

Cloning:
- expression of the C-terminal His6-tagged protein in Escherichia coli BL21; Thauera aromatica [Ding 2007]
- the gene product is expressed as a C-terminal His10-tagged protein in Escherichia coli BL21(DE3); Azoarcus sp. [Ding 2007]

Purification:
- DEAE-Sepharose chromatography, Reactive Green cross-linked agarose column chromatography, and Superdex 200 HiLoad 16/60 gel filtration; Geobacter metallireducens [Peters 2007]
- strain K172; Pseudomonas sp. [Biegert 1993]

Names used:
- 3-hydroxybenzoate-CoA/4-hydroxybenzoate-CoA ligase (bifunctional enzyme EC 6.2.1.27/6.2.1.37); Thauera aromatica [Ding 2007]
- 4-hydroxybenzoate-CoA ligase; Azoarcus sp. [Ding 2007]
- p-hydroxybenzoate-CoA ligase; Geobacter metallireducens [Peters 2007]
- p-hydroxybenzoate-CoA/benzoate-CoA ligase; Geobacter metallireducens [Peters 2007]

References:
[Barillas 1997] Barillas, W.; Beerhues, L. 3-Hydroxybenzoate:coenzyme A ligase and 4-coumarate:coenzyme A ligase from cultured cells of Centaurium erythraea (1997), Planta, 202, 112-116.
[Schmidt 1997] Schmidt, W.; Beerhues, L. Alternative pathways of xanthone biosynthesis in cell cultures of Hypericum androsaemum (1997), FEBS Lett., 420, 143-146.
[Heider 1998] Heider, J.; Boll, M.; Breese, K.; Breinig, S.; Ebenau-Jehle, C.; Feil, U.; Gad'on, N.; Laempe, D.; Leuthner, B.; Mohamed, M.E.S.; Schneider, S.; Burchhardt, G.; Fuchs, G. Differential induction of enzymes involved in anaerobic metabolism of aromatic compounds in the denitrifying bacterium Thauera aromatica (1998), Arch. Microbiol., 170, 120-131.
[Merkel 1989] Merkel, S.M.; Eberhard, A.E.; Gibson, J.; Harwood, C.S. Involvement of coenzyme A thioesters in anaerobic metabolism of 4-hydroxybenzoate by Rhosopseudomonas palustris (1989), J. Bacteriol., 171, 1-7.
[Biegert 1993] Biegert, T.; Altenschmidt, U.; Eckerskorn, C.; Fuchs, G. Enzymes of anarobic metabolism pf phenolic compounds. 4-Hydroxybenzoate-CoA ligase from a denitrifying Pseudomonas species (1993), Eur. J. Biochem., 213, 555-561.
[Peters 2007] Peters, F.; Heintz, D.; Johannes, J.; van Dorsselaer, A.; Boll, M. Genes, enzymes, and regulation of para-cresol metabolism in Geobacter metallireducens (2007), J. Bacteriol., 189, 4729-4738.
[Laempe 2001] Laempe, D.; Jahn, M.; Breese, K.; Schägger, H.; Fuchs, G. Anaerobic metabolism of 3-hydroxybenzoate by the denitrifying bacterium Thauera aromatica (2001), J. Bacteriol., 183, 968-979.
[Ding 2007] Ding, B.; Schmeling, S.; Fuchs, G. Anaerobic metabolism of catechol by the denitrifying bacterium Thauera aromatica - a result of promiscuous enzymes and regulators? (2007), J. Bacteriol., 190, 1620-1630.